PTGER4, prostaglandin E2 receptor via GNAI1. (Human)
GO-CAM causal activity model. Organism: Homo sapiens.
Gene products: GNAI1, PTGER4

Activities in causal order:
1. prostaglandin E receptor activity, enabled by PTGER4 [PMID 8163486]
   input: GNAI1 [PMID 16204467]
   occurs in: plasma membrane [PMID 8163486]
   part of: adenylate cyclase-inhibiting G protein-coupled receptor signaling pathway (part of response to prostaglandin E) [PMID 16204467]
   small-molecule activator (+): prostaglandin E2(1-)
   directly positively regulates (+) step 2 (GNAI1 G protein activity) [PMID 8163486]

2. G protein activity, enabled by GNAI1 [PMID 16204467]
   occurs in: cytoplasmic side of plasma membrane [PMID 17635935]
   part of: adenylate cyclase-inhibiting G protein-coupled receptor signaling pathway (part of response to prostaglandin E) [PMID 16204467]